Regulog: MalI - Enterobacteriales
Species: Enterobacteriales
Database: RegPrecise 3
Biological process: Maltose utilization
Regulator family: LacI
Regulator type: Transcription factor
Regulation mode: repressor
Genomes: Klebsiella pneumoniae subsp. pneumoniae MGH 78578 (3 genes); Citrobacter koseri ATCC BAA-895 (3 genes); Serratia proteamaculans 568 (2 genes); Enterobacter sp. 638 (3 genes); Escherichia coli str. K-12 substr. MG1655 (3 genes)
Most common sites: TAGGTAAAACGTTTTATCTT, AAGATAAAACGTTTTACCTA, TCGATAAAACGTTTTATCTT, AAGATAAAACGTTTTATCGA, CAGATAAAACGTTTTATCAA, CAGCATAAACGTTTTACCCA

Regulated gene orthologs, most conserved first:
- malX (PTS system, maltose and glucose-specific IIC component (EC 2.7.1.69) / PTS system, maltose and glucose-specific IIB component (EC 2.7.1.69)): 5 of 5 genomes (KPN_01512, CKO_01628, Spro_2270, Ent638_1827, b1621)
- malI (Maltose regulon regulatory protein MalI): 5 of 5 genomes (KPN_01513, CKO_01626, Spro_2271, Ent638_1828, b1620)
- malY (Cystathionine beta-lyase (EC 4.4.1.8) / Maltose regulon modulator): 4 of 5 genomes (KPN_01511, CKO_01629, Ent638_1826, b1622)
